RHEA:86999: 3-cyano-L-homoalanine synthase

Enzyme classification: EC 4.2.1.186, 3-cyano-L-homoalanine synthase
Equation: L-glutamine + ATP = (S)-2-amino-4-cyanobutanoate + AMP + diphosphate + H(+)
Left side:
- L-glutamine [L-glutamine zwitterion]: CHEBI:58359; formula C5H10N2O3, charge 0; SMILES NC(=O)CC[C@H]([NH3+])C(=O)[O-]
- ATP [ATP(4−)]: CHEBI:30616; formula C10H12N5O13P3, charge -4; SMILES Nc1ncnc2c1ncn2[C@@H]1O[C@H](COP(=O)([O-])OP(=O)([O-])OP(=O)([O-])[O-])[C@@H](O)[C@H]1O
Right side:
- (S)-2-amino-4-cyanobutanoate [(S)-2-ammonio-4-cyanobutanoate]: CHEBI:747451; formula C5H8N2O2, charge 0
- AMP [adenosine 5'-monophosphate(2−)]: CHEBI:456215; formula C10H12N5O7P, charge -2; SMILES Nc1ncnc2c1ncn2[C@@H]1O[C@H](COP(=O)([O-])[O-])[C@@H](O)[C@H]1O
- diphosphate [diphosphate(3−)]: CHEBI:33019; formula HO7P2, charge -3; SMILES O=P([O-])([O-])OP(=O)([O-])O
- H(+) [hydron]: CHEBI:15378; formula H, charge 1; SMILES [H+]
Status: approved, chemically balanced.
Cross-references: MetaCyc RXN-25604; KEGG R13610
Comment: Multi-step reaction: RHEA:14245 + RHEA:87003 + RHEA:87007 Published in: Zeng, Y., Zhang, K., Lu, T., Yin, X., Wang, Q., Xiong, L., Guo, H., Li, J., Lu, X., Liu, L., Ma, H. and Gao, Z. Structural and mechanistic basis for nitrile synthetase by an argininosuccinate synthetase-like enzyme. ACS Catalysis (2025) 16254–16267. DOI:10.1021/acscatal.5c04243

Literature: PMID:40099513
